Candidate Homo sapiens genes, from OCR of the figure and alias matching: ROCK2, SLC2A1, ROCK1, RHOA, TP53

Caption: The regulation of metabolism by gain-of-function mutant p53. Tumor- associated mutant p53 binds and activates SREBPs, which induce the expression of many genes in the mevalonate pathway, a pathway that regulates lipid metabolism. Furthermore, mutant p53 activates the RhoA/ROCK signaling, which in turn stimulates the translocation of GLUT1 to the plasma membrane, and thereby promotes glycolysis and the Warburg effect in tumor cells. The activation of the mevalonate pathway and glycolysis by mutant p53 contributes to the role of mutant p53 in tumorigenesis.
Paper: Tumor suppressor p53 and its mutants in cancer metabolism. Juan Liu, et al. Cancer Lett. ;356(2):197-203. PMC4069248, F3
Pathway figure: The regulation of metabolism by gain-of-function mutant p53
